Oxidopamine
Chlorocebus aethiops, Comparative Toxicogenomics Database, MeSH D016627

Effects on cell and tissue processes:
- Oxidopamine affects ATP metabolic process, in COS Cells (PMID 32949729)
- [Oxidopamine affects ATP metabolic process] which results in decreased abundance of Adenosine Triphosphate, in COS Cells (PMID 32949729)
- Oxidopamine results in increased negative regulation of cell population proliferation, in COS Cells (PMID 32949729)
